Type: protein
Organism: Homo sapiens

Curated causal relations that act on it:
- CDK1 (Cyclin-dependent kinase 1) down-regulates the activity of [this protein] by phosphorylation at Thr59 (TVFKSPRtPPQRFYS), Ser56 (PKATVFKsPRTPPQR).
  Evidence (PMID 23500464): At mitosis, Cdc2 kinase phosphorylates p47 on Serine-140 and p37 on Serine-56 and Threonine-59, respectively. The phosphorylated p47 and p37 are unable to bind to Golgi membranes, resulting in mitotic inhibition of the p97/p47 and the p97/p37 pathways, respectively.

Regulated entity: UBXN2B
Identifier: Q14CS0
Protein name: UBX domain-containing protein 2B